glutamylalanine
Mus musculus, Comparative Toxicogenomics Database, MeSH C004276

Effects on cell and tissue processes:
- [bisphenol F affects peptide metabolic process] which results in decreased abundance of glutamylalanine, in Liver (PMID 38685157)
